CRABP2: pathway-derived functional interactions
Reactome functional interaction network. Organism: Homo sapiens.

CRABP2 is acted on by [expression control, same complex, shared input] RARA, RARB, RARG.
CRABP2 is acted on by [expression control] EGR1, EP300, TFAP2A.
CRABP2 is functionally linked, without direction, to [same complex, shared input] RXRA, RXRB, RXRG.